glutamate / aspartate : H+ symporter GltP (Proton glutamate symport protein, gltP, UniProt P21345)

Organism: Escherichia coli K-12

Function
Involved in sodium:dicarboxylate symporter activity. This carrier protein is part of the Na(+)-independent, binding-protein-independent glutamate-aspartate transport system.

Transport
L-Aspartic acid: Periplasmic Space => Cytosol; 2 Hydrogen Ion: Periplasmic Space => Cytosol; transporter in Inner Membrane